Organism: Pseudomonas aeruginosa PAO1
Location: Cytoplasmic
General function: regulation of transcription, DNA-templated
Specific function: sequence-specific DNA binding transcription factor activity

Protein: probable transcriptional regulator (PA3565)